MNXR199562: reaction in the MetaNetX namespace

Reaction: D-xylofuranose = D-xylose
Mass and charge balanced.

The same reaction in each source database:
- MetaCyc RXN-22817: D-xylofuranose <=> D-xylopyranose
